Celloheptaose (cpd03718) in ModelSEED biochemistry

formula C42H72O36, charge 0, mass 1152.0; SMILES OC[C@H]1O[C@H](O[C@H]2[C@H](O)[C@@H](O)[C@@H](O[C@H]3[C@H](O)[C@@H](O)[C@@H](O[C@H]4[C@H](O)[C@@H](O)[C@@H](O[C@H]5[C@H](O)[C@@H](O)[C@@H](O[C@H]6[C@H](O)[C@@H](O)[C@@H](O[C@H]7[C@H](O)[C@@H](O)C(O)O[C@@H]7CO)O[C@@H]6CO)O[C@@H]5CO)O[C@@H]4CO)O[C@@H]3CO)O[C@@H]2CO)[C@H](O)[C@@H](O)[C@@H]1O; InChIKey BNABBHGYYMZMOA-QJBBZCPBSA-N

Synonyms: (2R,3R,4S,5S,6R)-2-[(2R,3S,4R,5R,6R)-6-[(2R,3S,4R,5R,6R)-6-[(2R,3S,4R,5R,6R)-6-[(2R,3S,4R,5R,6R)-6-[(2R,3S,4R,5R,6R)-4,5-Dihydroxy-2-(hydroxymethyl)-6-[(2R,3S,4R,5R)-4,5,6-trihydroxy-2-(hydroxymethyl)oxan-3-yl]oxyoxan-3-yl]oxy-4,5-dihydroxy-2-(hydroxymethyl)oxan-3-yl]oxy-4,5-dihydroxy-2-(hydroxymethyl)oxan-3-yl]oxy-4,5-dihydroxy-2-(hydroxymethyl)oxan-3-yl]oxy-4,5-dihydroxy-2-(hydroxymethyl)oxan-3-yl]oxy-6-(hydroxymethyl)oxane-3,4,5-triol; D-maltoheptaose; Glc(a1-4)Glc(a1-4)Glc(a1-4)Glc(a1-4)Glc(a1-4)Glc(a1-4)Glc; Maltoheptaose; WURCS=2.0/2,7,6/[a2122h-1x_1-5][a2122h-1a_1-5]/1-2-2-2-2-2-2/a4-b1_b4-c1_c4-d1_d4-e1_e4-f1_f4-g1; alpha-D-glucopyranosyl-(1->4)-alpha-D-glucopyranosyl-(1->4)-alpha-D-glucopyranosyl-(1->4)-alpha-D-glucopyranosyl-(1->4)-alpha-D-glucopyranosyl-(1->4)-alpha-D-glucopyranosyl-(1->4)-D-glucopyranose; maltoheptaose

KEGG C06216, G01455; MetaCyc CPD0-1133; ChEBI 143183; BiGG malthp

Formed in:
- Maltose + Maltohexaose <=> beta-D-Glucose + Celloheptaose (rxn20165)
- Celloheptaose [outside] <=> Celloheptaose [inside] (rxn29456)
- H+ [outside] + Celloheptaose [outside] <=> H+ [inside] + Celloheptaose [inside] (rxn29628)
- Maltose + Maltohexaose <=> D-Glucose + Celloheptaose (rxn45787)
Consumed in:
- H2O + Celloheptaose <=> D-Glucose + Cellohexaose (rxn03487, EC 3.2.1.74)
- H2O + Celloheptaose <=> beta-D-Glucose + Cellohexaose (rxn15520, EC 3.2.1.74)
- H2O + Celloheptaose <=> Cellohexaose + alpha-D-Glucose (rxn15521, EC 3.2.1.74)
- H2O + Celloheptaose => D-Glucose + Maltohexaose (rxn41233)
- Phosphate + Celloheptaose <=> Glucose-1-phosphate + Maltohexaose (rxn41610)
- H2O + Celloheptaose <=> Maltohexaose + alpha-D-Glucose (rxn49903)
- O2 + Celloheptaose => H2O2 + D-maltoheptaono-1,5-lactone (rxn54710)